To detect potential pathways and target genes in infantile Pompe patients using computational analysis
To detect potential pathways and target genes in infantile Pompe patients using computational analysis. Aynur Karadağ Gürel, et al. Bioimpacts. 2022;12(2):89-105. PMC8905584, F7

Another pathway that only emerged in the 52nd week is the Wnt signaling pathway. While no variations were observed at 0 and 12 weeks, the expression of 25 genes changed in the 52nd week in the group with poor response. The 20 downregulated significant genes were CREBBP, CSNK1A1; CSNK2A1, CTNNB1, DKK2, FBXW11, FZD10, FZD7, MAPK8, MAPK9, NFATC2, PRICKLE1, ROCK2, RSPO3, RYK, SIAH1, SMAD3, TBL1XR1, TCF7L2, and WNT11. The 6 upregulated significant genes were APC, CAMK2D, DAAM2, MAP3K7 MYC, and PRKACA ().

Text mining of the figure suggests these Homo sapiens genes: NOTUM, CER1, SOST, BAMBI, STOM, RYK, INVS, APC, SIAH1, RHOA, SKP1, ROCK2, SMAD4, SMAD3, NLK
Text mining of the figure suggests these Mus musculus genes: Notum, Sost, pcp, Bambi, Stom, Ryk, Invs, Apc, tp, Rhoa, Skp1, Rock2, cby, Smad4, Smad3, Nlk, Myc
